Organism: Drosophila melanogaster

Components:
- iron(2+) (CHEBI:29033), 1 copy
- Psc (Polycomb group protein Psc, UniProt P35820)
- Sce (E3 ubiquitin-protein ligase RING1, UniProt Q9VB08)
- Kdm2 (JmjC domain-containing histone demethylation protein 1, UniProt Q9VHH9), 1 copy

EC: 2.3.2.27, 1.14.11.27
Rhea reactions: RHEA:42032
Evidence: biological system reconstruction evidence based on inference from background scientific knowledge used in manual assertion (ECO:0005547)
References: PMID 28778878

Complex: dRING-associated factors complex
Complex Portal accession: CPX-2427
Also called: dRAF complex

Polycomb group complex with E3 ubiquitin-protein ligase and histone demethylase activities which maintain the transcriptionally repressive state of homeotic genes throughout the later stages of development. Catalyzes both histone H2A(P84051) Lys-119 ubiquitination, thus adding a specific tag for epigenetic transcriptional repression and also demethylates Lys-36 of histone H3, regulating DNA accessibility to the cellular machineries which require DNA as a template.

Gene Ontology: PRC1 complex (GO:0035102); ubiquitin protein ligase activity (GO:0061630); histone H3-di/monomethyl-lysine-36 demethylase activity (GO:0140680); chromatin organization (GO:0006325)